Relations of Homo sapiens 12(R)-HPETE(1-) in HumanCyc, through Pathway Commons
The pairs below are inferred automatically from reactions and complexes. Any citations are for those, not for the pair itself.

12(R)-HPETE(1-) is produced from arachidonate.
12(R)-HPETE(1-) is used to produce 12(R)-HETE(1-); glutathione disulfide(2-).
12(R)-HPETE(1-) reacts with glutathionate(1-).